Text mining of the figure suggests these Homo sapiens genes: ATR, ATM, MDM2

Caption: The oncogenic signaling pathway plays a crucial role in tumor suppression in vivo. The DNA-damage-sensing pathway, which causes an acute response, does not contribute to tumor suppression. In contrast, the oncogenic signaling pathway, which depends on the Arf tumor suppressor gene, plays a crucial role in tumor suppression
Paper: Expanding Roles of the E2F-RB-p53 Pathway in Tumor Suppression. Yaxuan Zhou, et al. Biology (Basel). 2023 Dec;12(12). PMC10740672, F10
Pathway figure: Oncogenic signaling pathway plays a crucial role in tumor suppression in vivo
